Subunit: ERCC5
Organism: Homo sapiens

Complexes listed under this subunit:
1. ERCC5 x4 [PDB; PDB:6tux, PDB:6tus, PDB:6tur]